Subunit: GNB1
Organism: Homo sapiens

Complexes listed under this subunit:
- F2R, GNG2, GNB1 [PDB; PDB:9d4z]
- GNAQ, GNG2, GNB1 [PDB; PDB:7f6g]
- DRD1, GNG2, GNB1 [PDB; PDB:8irr]
- BRS3, GNG2, GNB1 [PDB; PDB:8y53]
- HRH1, GNG2, GNB1 [PDB; PDB:8yn2]
- HTR2B, GNG2, GNB1 [PDB; PDB:7srr]
- SSTR2, GNG2, GNB1 [PDB; PDB:7y26]
- OPRK1, GNG2, GNB1 [PDB; PDB:8dzr]
- GNAO1, GNG2, GNB1 [PDB; PDB:8iec]
- ADCY5, GNG2, GNB1 [PDB; PDB:8sl3]
- SSTR5, GNG2, GNB1 [PDB; PDB:8x8n]
- GNG2, GNB1, GPER1 [PDB; PDB:8xof]
- GNB1, GNAS, GPR65 [PDB; PDB:9bhl]
- GNB1, GNAS, GPR68 [PDB; PDB:9bhm]
- GNG2, GNB1, GPR174 [PDB; PDB:7xv3]
- GNG2, GNB1, MRGPRX2 [PDB; PDB:7s8n]
- GNG2, GNB1, TAS2R14 [PDB; PDB:9iix]
- OXT, OXTR, GNB1, GNAS [PDB; PDB:7ryc]
- MLNR, MLN, GNG2, GNB1 [PDB; PDB:8ibv]
- HRH1, GNAQ, GNG2, GNB1 [PDB; PDB:7dfl]
- GNG2, GNB1, GHSR, GHRL [PDB; PDB:7f9y]
- GRPR, GNAQ, GNG2, GNB1 [PDB; PDB:7w40]
- TRHR, GNG2, GNB1, GNAS [PDB; PDB:7wkd]
- GALR2, GNG2, GNB1, SPX [PDB; PDB:7xjl]
- HTR7, GNG2, GNB1, GNAS [PDB; PDB:7xtc]
- SSTR2, GNG2, SST, GNB1 [PDB; PDB:7y27]
- FZD6, GNG2, GNB1, GNAS [PDB; PDB:8jhb]
- DRD5, GNG2, GNB1, GNAS [PDB; PDB:8irv]
- GNAQ, GNG2, GNB1, FZD1 [PDB; PDB:8j9n]
- GNG2, GNB1, GNAS, FZD3 [PDB; PDB:8jhi]
- CNR1, GNG2, GNB1, GNAS [PDB; PDB:8k8j]
- GPR6, GNG2, GNB1, GNAS [PDB; PDB:8tyw]
- GPR3, GNG2, GNB1, GNAS [PDB; PDB:8ww2]
- CALCR, GNG2, GNB1, GNAS [PDB; PDB:5uz7]
- GNG2, GNB1, GNAI1, GHSR [PDB; PDB:7na8]
- TACR1, GNG2, GNB1, GNAS [PDB; PDB:7rmi]
- CCR1, GNG2, GNB1, GNAI1 [PDB; PDB:7vl8]
- GNAI2, CNR1, GNG2, GNB1 [PDB; PDB:7wv9]
- CCR3, GNG2, GNB1, GNAI1 [PDB; PDB:7x9y]
- CCKAR, GNG2, GNB1, GNAS [PDB; PDB:7xov]
- GNG2, GNB1, GNAI1, HTR4 [PDB; PDB:7xta]
- GPR12, GNG2, GNB1, GNAS [PDB; PDB:7y3g]
- GNAZ, OPRK1, GNG2, GNB1 [PDB; PDB:8dzs]
- GNG2, GNB1, GNAS, C3AR1 [PDB; PDB:8i9a]
- GNG2, GNB1, GNAS, TAAR1 [PDB; PDB:8jlq]
- GNG2, GNB1, GNAS, GPR61 [PDB; PDB:8kgk]
- ADRB1, GNG2, GNB1, GNAS [PDB; PDB:8s2t]
- PMCH, GNG2, GNB1, MCHR2 [PDB; PDB:8wst]
- CORT, SSTR5, GNG2, GNB1 [PDB; PDB:8x8l]
- GNAQ, F2RL1, GNG2, GNB1 [PDB; PDB:9d0a]
- HTR1A, GNG2, GNB1, GNAS [PDB; PDB:9gl2]
- GPR4, GNG2, GNB1, GNA13 [PDB; PDB:9jhp]
- P2RY4, GNG2, GNB1, GNAS [PDB; PDB:9k0k]
- P2RY2, GNG2, GNB1, GNAS [PDB; PDB:9k0x]
- GNAO1, HTR1B, GNG2, GNB1 [PDB; PDB:6g79]
- CHRM1, GNA11, GNG2, GNB1 [PDB; PDB:6oij]
- HTR1D, GNG2, GNB1, GNAI1 [PDB; PDB:7e32]
- GNG2, GNB1, GNAI1, S1PR5 [PDB; PDB:7ew1]
- HTR1F, GNG2, GNB1, GNAI1 [PDB; PDB:7exd]
- HCRT, HCRTR2, GNG2, GNB1 [PDB; PDB:7l1u]
- GNAI3, SSTR2, GNG2, GNB1 [PDB; PDB:7t11]
- S1PR2, GNG2, GNB1, GNA13 [PDB; PDB:7t6b]
- GNG2, GNB1, GNAI1, LTB4R [PDB; PDB:7vkt]
- GNG2, GNB1, GNAS, ADGRF1 [PDB; PDB:7wu3]
- GNG2, GNB1, GNAS, ADGRG4 [PDB; PDB:7wuj]
- HTR5A, GNG2, GNB1, GNAI1 [PDB; PDB:7x5h]
- SSTR4, GNG2, GNB1, GNAI1 [PDB; PDB:7xmt]
- GNA11, P2RY1, GNG2, GNB1 [PDB; PDB:7xxh]
- GNAO1, SSTR2, GNG2, GNB1 [PDB; PDB:7y24]
- GNG2, GNB1, GNAI1, GPR17 [PDB; PDB:7y89]
- GNAO1, OPRK1, GNG2, GNB1 [PDB; PDB:8dzq]
- CHRM4, GNAO1, GNG2, GNB1 [PDB; PDB:8e9x]
- GNG2, GNB1, GNAS, OR51E2 [PDB; PDB:8f76]
- GNG2, GNB1, GNA13, GPR35 [PDB; PDB:8h8j]
- EDNRB, GNG2, GNB1, GNAI1 [PDB; PDB:8hbd]
- GNG2, GNB1, GNAS, SUCNR1 [PDB; PDB:8jpp]
- GNAI3, OPRM1, GNG2, GNB1 [PDB; PDB:8k9l]
- GNG2, GNB1, GNAI1, TAAR1 [PDB; PDB:8wca]
- GNAO1, CXCR2, GNG2, GNB1 [PDB; PDB:8xxr]
- PTAFR, GNG2, GNB1, GNAI1 [PDB; PDB:8xyd]
- GNAI2, OPRD1, GNG2, GNB1 [PDB; PDB:8y45]
- ADRB2, GNG2, GNB1, GNAI1 [PDB; PDB:9buy]
- GNG2, GNB1, GNAS, MRGPRD [PDB; PDB:9dqj]
- FFAR1, GNG2, GNB1, GNAI1 [PDB; PDB:9k1c]
- GNAO1, P2RY2, GNG2, GNB1 [PDB; PDB:9k20]
- PTGER1, GNAQ, GNG2, GNB1 [PDB; PDB:9m1h]
- CORT, GNG2, GNB1, MRGPRX2 [PDB; PDB:7s8l]
- GNG2, GNB1, GNA13, ADGRL3 [PDB; PDB:7sf7]
- GNG2, GNB1, GNA13, ADGRG1 [PDB; PDB:7sf8]
- GPR183, GNG2, GNB1, GNAI1 [PDB; PDB:7tuz]
- GNG2, GNB1, GNAI1, GPR139 [PDB; PDB:7vug]
- GNAI2, GNG2, GNB1, P2RY12 [PDB; PDB:7xxi]
- ADGRE5, GNG2, GNB1, GNA12 [PDB; PDB:7ydj]
- P2RY10, GNG2, GNB1, GNA13 [PDB; PDB:8kgg]
- CASR x2, GNAQ, GNG2, GNB1 [PDB; PDB:8szg]
- GNG2, GNB1, GNAI1, KISS1R [PDB; PDB:8xgu]
- GNG2, GNB1, GNAS, TAS2R16 [PDB; PDB:9kpd]
- GNG2, GNB1, GNA13, ADGRD1 [PDB; PDB:9v0u]
- GNG2 x5, GNB1 x5, KCTD5 x5 [PDB; PDB:8u7z]
- HRH2, GNG2, GNB1 [PDB; PDB:8yn4, PDB:8yn3]
- CASR x2, GNG2, GNB1, GNAI1 [PDB; PDB:9ayf]
- GNAI2, GNG2, GNB1, TAS2R16 [PDB; PDB:9k6l]
- GNG2, GNB1, TAS1R3, TAS1R2 [PDB; PDB:9nox]
- GNB/GNG: GNG2, GNB1 [PDB, SIGNOR; PDB:8iru]
- GCG, GCGR, GNG2, GNB1, GNAS [PDB; PDB:6lmk]
- GIP, GIPR, GNG2, GNB1, GNAS [PDB; PDB:7ra3]
- GRP, GRPR, GNAQ, GNG2, GNB1 [PDB; PDB:7w3z]
- NMB, NMBR, GNG2, GNB1, GNAS [PDB; PDB:8h0p]
- GRP, GRPR, GNG2, GNB1, GNAS [PDB; PDB:8h0q]
- GNA11, GNG2, GNB1 [PDB; PDB:8qeg, PDB:8qeh]
- GNG2, GNB1, FFAR4 [PDB; PDB:8t3o, PDB:8t3q]
- SSTR1, GNG2, GNB1 [PDB; PDB:8xio, PDB:8xip]
- SSTR3, GNG2, GNB1 [PDB; PDB:8xiq, PDB:8xir]
- LPAR6, GNG2, GNB1 [PDB; PDB:9ite, PDB:9itb]
- GNG2, GNB1, GNAS x2, TAS1R2 [PDB; PDB:9o38]
- GCG, GCGR, GNG2, GNB1, GNAI1 [PDB; PDB:6lml]
- UCN, GNG2, GNB1, GNAS, CRHR2 [PDB; PDB:6pb1]
- CRH, CRHR1, GNG2, GNB1, GNAS [PDB; PDB:6p9x]
- CRHR1, UCN, GNG2, GNB1, GNAS [PDB; PDB:6pb0]
- CCK, CCKAR, GNAQ, GNG2, GNB1 [PDB; PDB:7ezm]
- HCRTR2, GNG2, GNB1 [PDB; PDB:7l1v, PDB:7sr8]
- OXT, GNAO1, OXTR, GNG2, GNB1 [PDB; PDB:7qvm]
- NMU, GNG2, GNB1, GNAS, NMUR1 [PDB; PDB:7w53]
- NMU, GNG2, GNB1, GNAS, NMUR2 [PDB; PDB:7w55]
- GNG2, GNB1, GNAS, NMS, NMUR1 [PDB; PDB:7w56]
- GNG2, GNB1, GNAS, NMS, NMUR2 [PDB; PDB:7w57]
- GNAI2, APP, FPR2, GNG2, GNB1 [PDB; PDB:7wvy]
- C5, C5AR1, GNG2, GNB1, GNAI1 [PDB; PDB:7y64]
- VIP, VIPR1, GNG2, GNB1, GNAS [PDB; PDB:8e3z]
- PTH, GNG2, GNB1, GNAS, PTH1R [PDB; PDB:8flq]
- C3, GNAO1, GNG2, GNB1, C3AR1 [PDB; PDB:8i9l]
- CCK, CCKBR, GNAQ, GNG2, GNB1 [PDB; PDB:8ia7]
- GNAO1, GNG2, GNB1, GPR156 x2 [PDB; PDB:8ied]
- TBXA2R, GNG2, GNB1 [PDB; PDB:8xjo, PDB:8xjn]
- A0A804HIH4, GPR4, GNG2, GNB1 [PDB; PDB:9bip]
- CCK, CCKAR, GNG2, GNB1, GNAS [PDB; PDB:9bkk]
- CCK, CCKAR, GNG2, GNB1, GNAI1 [PDB; PDB:7ezh]
- GNG2, GNB1, GNAI1, GHSR, GHRL [PDB; PDB:7na7]
- GNG2, GNB1, MRGPRX4 [PDB; PDB:8yrg, PDB:7s8p]
- GNAI3, SSTR2, GNG2, SST, GNB1 [PDB; PDB:7t10]
- GNAO1, GNG2, GNB1, GHSR, GHRL [PDB; PDB:7w2z]
- CCL2, CCR2, GNG2, GNB1, GNAI1 [PDB; PDB:7xa3]
- PPY, NPY4R, GNG2, GNB1, GNAI1 [PDB; PDB:7x9c]
- GNAO1, GAL, GALR1, GNG2, GNB1 [PDB; PDB:7xjj]
- NMU, GNG2, GNB1, GNAI1, NMUR2 [PDB; PDB:7xk8]
- SSTR4, GNG2, SST, GNB1, GNAI1 [PDB; PDB:7xms]
- PYY, NPY2R, GNG2, GNB1, GNAI1 [PDB; PDB:7yon]
- GNG2, GNB1, MRGPRX1 [PDB; PDB:8dwh, PDB:8hj5]
- GNG2, GNB1, GNAI1, GRM2, GRM3 [PDB; PDB:8jd3]
- GNG2, GNB1, GNAI1, GRM2, GRM4 [PDB; PDB:8jd5]
- NPY, GNAI2, NPY2R, GNG2, GNB1 [PDB; PDB:8k6n]
- GNAQ, GNG2 x2, GNB1 x2, PLCB3 [PDB; PDB:8uqo]
- GNAI3, GNG2, GNB1, GRM2, GRM4 [PDB; PDB:8wgb]
- EDN1, EDNRA, GNG2, GNB1, GNAS [PDB; PDB:8xvi]
- SSTR3, GNG2, SST, GNB1, GNAI1 [PDB; PDB:8zbi]
- SSTR5, GNG2, SST, GNB1, GNAI1 [PDB; PDB:8zbj]
- A0A804HIH4, P2RY2, GNG2, GNB1 [PDB; PDB:9k25]
- PRLHR, GNAQ, GNG2, GNB1, PRLH [PDB; PDB:9k27]
- GAST, GNAI2, CCKBR, GNG2, GNB1 [PDB; PDB:7f8v]
- CALCA, CALCR, GNG2, GNB1, GNAS [PDB; PDB:7tyo]
- PDYN, OPRK1, GNG2, GNB1, GNAI1 [PDB; PDB:7y1f]
- PTHLH, GNG2, GNB1, GNAS, PTH1R [PDB; PDB:8flr]
- A0A590UJY2, GNG2, GNB1, MRGPRD [PDB; PDB:9dqh]
- PRLHR, GNG2, GNB1, GNAI1, PRLH [PDB; PDB:9k26]
- CXCL8, CXCR1, GNG2, GNB1, GNAI1 [PDB; PDB:8ic0]
- GNAO1, CXCR2, GNG2, GNB1, CXCL6 [PDB; PDB:8xxx]
- NPFF, GNG2, GNB1, GNAI1, NPFFR2 [PDB; PDB:9jfy]
- GIPR, GNG2, GNB1, GNAS [PDB; PDB:8yw4, PDB:7rbt]
- TSHR, GNG2, GNB1, GNAS [PDB; PDB:7xw6, PDB:7t9n]
- TAC1, GNG2, GNB1, GNAI1, MRGPRX2 [PDB; PDB:7vdm]
- GALR2, GAL, GNG2, GNB1 [PDB; PDB:7xjk, PDB:7xbd]
- GNAI2, FPR2, GNG2, GNB1, MT-RNR2 [PDB; PDB:7wvx]
- GNG2, GNB1, GNAS, HTR4 [PDB; PDB:7xt9, PDB:7xt8]
- GNG2, GNB1, GNAS, HRH4 [PDB; PDB:7yfc, PDB:7yfd]
- PENK, GNG2, GNB1, GNAI1, MRGPRX1 [PDB; PDB:8jgg]
- CXCL12, GNG2, CXCR4, GNB1, GNAI1 [PDB; PDB:8k3z]
- BRS3, GNAQ, GNG2, GNB1 [PDB; PDB:8y51, PDB:8y52]
- FZD7, GNG2, GNB1, GNAS [PDB; PDB:8yy8, PDB:9ew2]
- GNG2, GNB1, GNAS, GPR52 [PDB; PDB:6li3, PDB:8hmp]
- GABBR2, GNG2, GNB1, GNAI1, GABBR1 [PDB; PDB:7eb2]
- DRD2, GNG2, GNB1, GNAI1 [PDB; PDB:8irs, PDB:7jvr]
- GNAI2, FPR2, GNG2, GNB1 [PDB; PDB:7wvv, PDB:7wvw]
- GNG2 x2, GNB1 x2, PLCB3 [PDB; PDB:8emx, PDB:8emw]
- GNAQ, GNG2, GNB1, FFAR4 [PDB; PDB:8iys, PDB:8g59]
- S1PR1, GNG2, GNB1, GNAI1, CD69 x2 [PDB; PDB:8g94]
- CGA, FSHB, FSHR, GNG2, GNB1, GNAS [PDB; PDB:8i2g]
- PTGFR, GNG2, GNB1, GNAS [PDB; PDB:8iq6, PDB:8iq4]
- GNAO1, DRD2, GNG2, GNB1 [PDB; PDB:8u02, PDB:8tzq]
- PTGIR, GNG2, GNB1, GNAS [PDB; PDB:8x79, PDB:8x7a]
- GNAO1, GNG2, GNB1, HRH3 [PDB; PDB:8yn7, PDB:8yn8]
- GNAQ, GNG2, GNB1, OXGR1 [PDB; PDB:8yyw, PDB:8yyx]
- GNG2, GNB1, GNAS, PTGDR [PDB; PDB:8zvz, PDB:8zw0]
- NTSR1, GNG2, GNB1, GNAI1 [PDB; PDB:6os9, PDB:6osa]
- GNG2, GNB1, GNAI1, GPR88 [PDB; PDB:7wz4, PDB:7ejx]
- SSTR2, GNG2, GNB1, GNAI1 [PDB; PDB:7yae, PDB:7yac]
- ADGRE5, GNG2, GNB1, GNAS [PDB; PDB:7ydp, PDB:7ydm]
- GNG2, GNB1, GNAI1, GPR20 [PDB; PDB:8hsc, PDB:8hs3]
- GNG2, GNB1, GNAI1, C3AR1 [PDB; PDB:9ipv, PDB:8ia8]
- GNG2, GNB1, GNAS, GPR174 [PDB; PDB:8izb, PDB:8kh5]
- FFAR3, GNG2, GNB1, GNAI1 [PDB; PDB:8j21, PDB:8j20]
- HCAR3, GNG2, GNB1, GNAI1 [PDB; PDB:8jei, PDB:8jef]
- GNG2, GNB1, GNAS, GPR161 [PDB; PDB:8kh4, PDB:8smv]
- ADRA1A, GNAQ, GNG2, GNB1 [PDB; PDB:8thk, PDB:8thl]
- GNG2, GNB1, GNAS, GPR101 [PDB; PDB:8w8r, PDB:8w8q]
- GNAQ, GNG2, GNB1, KISS1R [PDB; PDB:8zje, PDB:8xgo]
- GNAO1, CXCL2 x2, CXCR2, GNG2, GNB1 [PDB; PDB:8xxh]
- CXCL1 x2, GNAO1, CXCR2, GNG2, GNB1 [PDB; PDB:8xwv]
- GNAO1, CXCL3 x2, CXCR2, GNG2, GNB1 [PDB; PDB:8xx3]
- GNAO1, CXCL8 x2, CXCR2, GNG2, GNB1 [PDB; PDB:8xx6]
- OPRD1, GNG2, GNB1, GNAI1 [PDB; PDB:9cgk, PDB:9cgj]
- SSTR1, GNG2, GNB1, GNAI1 [PDB; PDB:9ik8, PDB:9ik9]
- GNG2, GNB1, GNAI1, HCAR1 [PDB; PDB:9j8z, PDB:9izd]
- GNAO1, GNG2, GNB1, ADGRG3 [PDB; PDB:7d77, PDB:7d76]
- CX3CR1, GNG2, GNB1, GNAI1 [PDB; PDB:7xbx, PDB:7xbw]
- PTGER3, GNG2, GNB1, GNAI1 [PDB; PDB:8gdc, PDB:7wu9]
- ADGRE5, GNG2, GNB1, GNA13 [PDB; PDB:7ydh, PDB:8ikl]
- PTGER4, GNG2, GNB1, GNAI1 [PDB; PDB:8gcp, PDB:8gcm]
- GNG2, GNB1, GNAI1, SUCNR1 [PDB; PDB:8wog, PDB:8wp1]
- GNG2, GNB1, GNAS, TAS2R14 [PDB; PDB:8xql, PDB:8xqr]
- RAMP2, ADM, GNG2, GNB1, GNAS, CALCRL [PDB; PDB:6uun]
- RAMP3, ADM, GNG2, GNB1, GNAS, CALCRL [PDB; PDB:6uus]
- GNG2, GNB1, GNAI1, GRM2 x2 [PDB; PDB:7e9g, PDB:7mts]
- GNAI3, GNG2, GNB1, GRM4 x2 [PDB; PDB:8jd6, PDB:7e9h]
- MLNR, GNG2, GNB1 [PDB; PDB:9jmd, PDB:8ibu, PDB:9jmc]
- GNAI3, CASR x2, GNG2, GNB1 [PDB; PDB:8szi, PDB:8szh]
- RAMP2, IAPP, CALCR, GNG2, GNB1, GNAS [PDB; PDB:9bq3]
- GNG2, GNB1, GNAI1, TAS2R16 [PDB; PDB:9kpe, PDB:9kpf]
- RAMP3, GNG2, GNB1, GNAS, CALCRL, ADM2 [PDB; PDB:6uva]
- SCT, SCTR, GNG2, GNB1, GNAS [PDB; PDB:6wzg, PDB:6wi9]
- RAMP2, CALCA, CALCR, GNG2, GNB1, GNAS [PDB; PDB:7tyh]
- HTR5A, GNG2, GNB1 [PDB; PDB:7um6, PDB:7um5, PDB:7um7]
- CHRM3, GNG2, GNB1 [PDB; PDB:8e9y, PDB:8e9z, PDB:8e9w]
- FFAR2, GNG2, GNB1 [PDB; PDB:9clw, PDB:8t3s, PDB:9cm3]
- GNG2, GNB1, GPR68 [PDB; PDB:8z68, PDB:8z5h, PDB:9bi6]
- F2RL1, GNG2, GNB1 [PDB; PDB:8zmd, PDB:8zme, PDB:9e7r]
- RAMP1, CALCA, CALCR, GNG2, GNB1, GNAS [PDB; PDB:9auc]
- RAMP1, CALCA, GNG2, GNB1, GNAS, CALCRL [PDB; PDB:6e3y]
- POMC, MC4R, GNG2, GNB1, GNAS [PDB; PDB:7f54, PDB:7f53]
- C5, GNAO1, C5AR1, GNG2, GNB1 [PDB; PDB:8ia2, PDB:8jzz]
- GAST, CCKBR, GNAQ, GNG2, GNB1 [PDB; PDB:7xow, PDB:7f8w]
- NPY, NPY1R, GNG2, GNB1, GNAI1 [PDB; PDB:7x9a, PDB:7vgx]
- SSTR2, GNG2, SST, GNB1, GNAI1 [PDB; PDB:7wj5, PDB:7xmr]
- NPY, NPY2R, GNG2, GNB1, GNAI1 [PDB; PDB:7x9b, PDB:7yoo]
- NPY, GNAI2, NPY1R, GNG2, GNB1 [PDB; PDB:8k6m, PDB:8k6o]
- EDN1, EDNRB, GNG2, GNB1, GNAS [PDB; PDB:8xve, PDB:8xvh]
- PRLHR, GNG2, GNB1, GNAS, PRLH [PDB; PDB:8zps, PDB:8zpt]
- GNG2, GNB1, CYSLTR2 [PDB; PDB:9ixx, PDB:9jh5, PDB:9jh6]
- KNG1, BDKRB2, GNAQ, GNG2, GNB1 [PDB; PDB:7f6i, PDB:7f6h]
- CCR1, GNG2, GNB1, GNAI1, CCL15 [PDB; PDB:7vla, PDB:7vl9]
- EDN1, EDNRB, GNG2, GNB1, GNAI1 [PDB; PDB:8xwp, PDB:8xwq]
- GNAQ, GNG2, GNB1, KISS1, KISS1R [PDB; PDB:8xgs, PDB:8zjd]
- ADCYAP1, VIPR1, GNG2, GNB1, GNAS [PDB; PDB:8e3y, PDB:6vn7]
- MC4R, GNG2, GNB1, GNAS [PDB; PDB:7aue, PDB:7f58, PDB:7f55]
- CORT, GNG2, GNB1, GNAI1, MRGPRX2 [PDB; PDB:7s8m, PDB:7vdl]
- HTR6, GNG2, GNB1, GNAS [PDB; PDB:8jlz, PDB:7ys6, PDB:7xtb]
- HRH2, GNG2, GNB1, GNAS [PDB; PDB:8pok, PDB:8yut, PDB:9ixj]
- DRD3, GNG2, GNB1, GNAI1 [PDB; PDB:8irt, PDB:7cmu, PDB:7cmv]
- FPR1, GNG2, GNB1, GNAI1 [PDB; PDB:7euo, PDB:7vfx, PDB:7wvu]
- CCR5, GNG2, GNB1, GNAI1 [PDB; PDB:7f1q, PDB:7f1r, PDB:7f1s]
- GNG2, GNB1, GNAS, FFAR4 [PDB; PDB:8h4l, PDB:8h4i, PDB:8h4k]
- GNAI1-GNB1-GNG12 complex: GNB1, GNAI1 [CORUM; PMID 25733868]
- CXCL8 x2, CXCR2, GNG2, GNB1, GNAI1 [PDB; PDB:6lfo, PDB:6lfm]
- PTGER2, GNG2, GNB1, GNAS [PDB; PDB:7cx4, PDB:7cx3, PDB:7cx2]
- HTR1E, GNG2, GNB1, GNAI1 [PDB; PDB:7e33, PDB:8ugy, PDB:8uh3]
- GNG2, GNB1, GNAI1, S1PR3 [PDB; PDB:7ew4, PDB:7ew2, PDB:7ew3]
- GNG2, GNB1, GNAS, GPR139 [PDB; PDB:7vui, PDB:7vuh, PDB:7vuj]
- C5AR1, GNG2, GNB1, GNAI1 [PDB; PDB:7y65, PDB:7y66, PDB:7y67]
- GNG2, GNB1, GNAI1, MCHR1 [PDB; PDB:8wwj, PDB:8wwh, PDB:8wwi]
- GNAO1, CXCR3, GNG2, GNB1 [PDB; PDB:8y0n, PDB:8xyk, PDB:8xxz]
- GNAI2, ADORA1, GNG2, GNB1 [PDB; PDB:7ld3, PDB:6d9h, PDB:7ld4]
- GNG2, GNB1, GNAI1, ADGRF1 [PDB; PDB:7wu4, PDB:7x2v, PDB:7wu5]
- TAS2R46, GNG2, GNB1, GNAS [PDB; PDB:7xp6, PDB:7xp4, PDB:7xp5]
- PENK, GNG2, GNB1, MRGPRX1 [PDB; PDB:8dwg, PDB:8dwc, PDB:8jgf]
- GNG2, GNB1, GNAI1, PTGDR2 [PDB; PDB:8xxv, PDB:8xxu, PDB:9iyb]
- GNG2, GNB1, GNAI1, P2RY14 [PDB; PDB:9j0b, PDB:9j0f, PDB:9j0i]
- GNG2, GNB1, GHSR [PDB; PDB:9v2n, PDB:9uy3, PDB:8jsr, PDB:7f9z]
- GNAO1 x2, CXCR2 x2, CXCL5 x2, GNG2 x2, GNB1 x2 [PDB; PDB:8xx7]
- RAMP1, IAPP, CALCR, GNG2, GNB1, GNAS [PDB; PDB:9blw, PDB:9bp3]
- HTR2C, GNG2, GNB1 [PDB; PDB:8dpg, PDB:8dpi, PDB:8dph, PDB:8dpf]
- FFAR1, GNG2, GNB1 [PDB; PDB:8t3v, PDB:8ejk, PDB:8eit, PDB:8ejc]
- AVP, AVPR2, GNG2, GNB1, GNAS [PDB; PDB:7bb7, PDB:7bb6, PDB:7kh0]
- CCK, CCKAR, GNG2, GNB1, GNAS [PDB; PDB:7ezk, PDB:9bkj, PDB:7xou]
- KCTD8-GNB1-GNG2 complex: GNG2, GNB1, KCTD8 [CORUM; PMID 24836506]
- GNAI1-GNB1-GNG3 complex: GNB1, GNAI1, GNG3 [CORUM; PMID 25733868]
- GNAI1-GNB1-GNG4 complex: GNG4, GNB1, GNAI1 [CORUM; PMID 25733868]
- GNAI1-GNB1-GNG5 complex: GNB1, GNAI1, GNG5 [CORUM; PMID 25733868]
- GNAI1-GNB1-GNG7 complex: GNG7, GNB1, GNAI1 [CORUM; PMID 25733868]
- GNAI1-GNB1-GNG8 complex: GNB1, GNAI1, GNG8 [CORUM; PMID 25733868]
- GNAS-L-GNB1-GNG3 complex: GNB1, GNAS, GNG3 [CORUM; PMID 25733868]
- GNAS-L-GNB1-GNG4 complex: GNG4, GNB1, GNAS [CORUM; PMID 25733868]
- GNAS-L-GNB1-GNG5 complex: GNB1, GNAS, GNG5 [CORUM; PMID 25733868]
- GNAS-L-GNB1-GNG7 complex: GNG7, GNB1, GNAS [CORUM; PMID 25733868]
- GNAS-L-GNB1-GNG8 complex: GNB1, GNAS, GNG8 [CORUM; PMID 25733868]
- GNAS-L-GNB1-GNG1 complex: GNB1, GNAS, GNGT1 [CORUM; PMID 25733868]
- KCTD16-GNB1-GNG2 complex: GNG2, GNB1, KCTD16 [CORUM; PMID 24836506]
- GNAI1-GNGT1-GNB1 complex: GNB1, GNAI1, GNGT1 [CORUM; PMID 25733868]
- GNAI1-GNB1-GNG10 complex: GNG10, GNB1, GNAI1 [CORUM; PMID 25733868]
- GNAI1-GNB1-GNG11 complex: GNG11, GNB1, GNAI1 [CORUM; PMID 25733868]
- GNAI1-GNB1-GNG13 complex: GNB1, GNAI1, GNG13 [CORUM; PMID 25733868]
- GNAS-L-GNB1-GNG10 complex: GNG10, GNB1, GNAS [CORUM; PMID 25733868]
- GNAS-L-GNB1-GNG11 complex: GNG11, GNB1, GNAS [CORUM; PMID 25733868]
- GNAS-L-GNB1-GNG12 complex: GNB1, GNAS, GNG12 [CORUM; PMID 25733868]
- GNAS-L-GNB1-GNG13 complex: GNB1, GNAS, GNG13 [CORUM; PMID 25733868]
- GCGR, GNG2, GNB1, GNAS [PDB; PDB:8yw5, PDB:6whc, PDB:8fu6, PDB:6wpw]
- GNG2, GNB1, GNAS, MC1R [PDB; PDB:7f4h, PDB:7f4i, PDB:7f4f, PDB:7f4d]
- FPR2, GNG2, GNB1, GNAI1 [PDB; PDB:8y62, PDB:6omm, PDB:8y63, PDB:9jhj]
- CGA, TSHB, TSHR, GNG2, GNB1, GNAS [PDB; PDB:7t9i, PDB:7utz, PDB:7xw5]
- GNG2, GNB1, GNAS, PTH1R [PDB; PDB:8flu, PDB:8fls, PDB:8jr9, PDB:8flt]
- GNG2, GNB1, GNAS, GPER1 [PDB; PDB:8xoj, PDB:8xoh, PDB:8xoi, PDB:8xog]
- GNG2, GNB1, GNAI1, HRH3 [PDB; PDB:8yuu, PDB:8yuv, PDB:8yn5, PDB:8yn6]
- GNG2, GNB1, GNAS, GPBAR1 [PDB; PDB:7cfn, PDB:7xtq, PDB:7cfm, PDB:9gyo]
- PTGER4, GNG2, GNB1, GNAS [PDB; PDB:8gda, PDB:7d7m, PDB:8gdb, PDB:8gd9]
- GNG2, GNB1, GNAS, ADGRD1 [PDB; PDB:9iv1, PDB:7ept, PDB:7wu2, PDB:9iv2]
- GNG2, GNB1, GNAI1, GPR84 [PDB; PDB:8g05, PDB:8j18, PDB:8j1a, PDB:8j19]
- GNAO1, GNG2, GNB1, C3AR1 [PDB; PDB:8i9s, PDB:8i95, PDB:8i97, PDB:8j6d]
- GNG2, GNB1, GNAI1, GPR34 [PDB; PDB:8sai, PDB:8k4n, PDB:8wrb, PDB:8iz4]
- CMKLR2, GNG2, GNB1, GNAI1, RARRES2 [PDB; PDB:8xgm, PDB:8jjp, PDB:9l3y]
- HT_DM_Cluster335: PDC, GNB1, GNB2, PDCL, GNB4 [Compleat; PMID 22036573]
- ADORA2A, GNG2, GNB1, GNAS [PDB; PDB:9eea, PDB:6gdg, PDB:9ee8, PDB:9ee9]
- ADORA2B, GNG2, GNB1, GNAS [PDB; PDB:8hdp, PDB:8hdo, PDB:7xy6, PDB:7xy7]
- GNG2, GNB1, GNAI1, GPR132 [PDB; PDB:8hqe, PDB:8hvi, PDB:8hqn, PDB:8hqm]
- GPR3 x2, GNG2, GNB1, GNAS [PDB; PDB:9lyc, PDB:8x2k, PDB:9lyb, PDB:8u8f]
- CASR x2, GNG2, GNB1, GNAS [PDB; PDB:9axf, PDB:9avg, PDB:9asb, PDB:8wpu]
- GRK2, GNG2, GNB1 [PDB; PDB:7k7z, PDB:5ukl, PDB:5ukk, PDB:7k7l, PDB:5he1]
- ADCYAP1, ADCYAP1R1, GNG2, GNB1, GNAS [PDB; PDB:8e3x, PDB:6p9y, PDB:6m1i]
- GNAT3, GNG2, GNB1, TAS2R14 [PDB; PDB:8xqp, PDB:8yky, PDB:8vy9, PDB:8rql]
- APELA x2, APLNR x2, GNG2, GNB1, GNAI1 [PDB; PDB:7w0p, PDB:7w0o, PDB:7w0n]
- GNG2, GNB1, ADGRF1 [PDB; PDB:7wz7, PDB:7wy0, PDB:7wxw, PDB:7wxu, PDB:8g2y]
- GNG2, GNB1, GNAI1, SMO [PDB; PDB:6xbk, PDB:6xbm, PDB:6ot0, PDB:6xbl, PDB:6xbj]
- GNG2, GNB1, GNAS, GPR21 [PDB; PDB:8hix, PDB:8hj0, PDB:8hj2, PDB:8hmv, PDB:8hj1]
- CCR8, GNG2, GNB1, GNAI1 [PDB; PDB:8xml, PDB:8kfy, PDB:8u1u, PDB:8kfz, PDB:8kfx]
- IGF1R-CXCR4-GNAI2-GNB1 complex: GNAI2, IGF1R, CXCR4, GNB1 [CORUM; PMID 16172123]
- GNAI1-GNB1-GNG2 complex: GNG2, GNB1, GNAI1 [CORUM, PDB; PMID 25733868; PDB:6crk]
- CHRM2, GNAO1, GNG2, GNB1 [PDB; PDB:7t96, PDB:7t90, PDB:6oik, PDB:7t94, PDB:7t8x]
- GNG2, GNB1, GNAI1, CMKLR1, RARRES2 [PDB; PDB:7ykd, PDB:8sg1, PDB:9l3w, PDB:8zjg]
- GNG2, GNB1, GNAI1, FFAR4 [PDB; PDB:8id4, PDB:8id8, PDB:8id9, PDB:8id6, PDB:8id3]
- GNAO1, GNG2, GNB1, HCAR2 [PDB; PDB:8jer, PDB:8iyh, PDB:8iyw, PDB:8iy9, PDB:8jhn]
- GNG2, GNB1, GNA13, GPR55 [PDB; PDB:9ge2, PDB:9ge3, PDB:9iy8, PDB:8zx4, PDB:8zx5]
- GNG2 x5, GNB1 x5, CUL3 x5, KCTD5 x5 [PDB; PDB:8u82, PDB:8u81, PDB:8u84, PDB:8u83]
- RAMP3, IAPP, CALCR, GNG2, GNB1, GNAS [PDB; PDB:8f2a, PDB:8f2b, PDB:8f0k, PDB:9btw]
- PTGFR, GNG2, GNB1 [PDB; PDB:8xjl, PDB:8ium, PDB:8xjm, PDB:8xjk, PDB:8iul, PDB:8iuk]
- G protein complex (BTK, GNG1, GNG2): GNG2, GNB1, BTK [CORUM, Compleat; PMID 7972043]
- GCG, GLP1R, GNG2, GNB1, GNAS [PDB; PDB:7ki1, PDB:7ki0, PDB:6x18, PDB:6vcb, PDB:9ivg]
- TAC1, TACR1, GNG2, GNB1, GNAS [PDB; PDB:7p02, PDB:7rmh, PDB:7rmg, PDB:7p00, PDB:8u26]
- PMCH, GNG2, GNB1, GNAI1, MCHR1 [PDB; PDB:8wwm, PDB:8wwn, PDB:8wwk, PDB:8wss, PDB:8wwl]
- G protein complex (MCF2, GNB1, GNG2): MCF2, GNG2, GNB1 [CORUM, Compleat; PMID 10518015]
- G protein complex (PTHR1, GNB1, GNG2): GNG2, GNB1, PTH1R [CORUM, Compleat; PMID 16099817]
- G protein complex (HDAC5, GNB1, GNG2): GNG2, GNB1, HDAC5 [CORUM, Compleat; PMID 16221676]
- G protein complex (HDAC4, GNB1, GNG2): HDAC4, GNG2, GNB1 [CORUM, Compleat; PMID 16221676]
- APLNR x2, GNG2, GNB1, GNAI1, APLN [PDB; PDB:8xzh, PDB:8xzj, PDB:8xqf, PDB:8xzg, PDB:8xqe]
- OPRK1, GNG2, GNB1, GNAI1 [PDB; PDB:9d61, PDB:8feg, PDB:8dzp, PDB:8vve, PDB:8vvg, PDB:8vvf]
- KCTD12-GNB1-GNG2 complex: GNG2 x5, GNB1 x5, KCTD12 x5 [CORUM, PDB; PMID 24836506; PDB:6m8s]
- G protein complex (CACNA1A, GNB1, GNG2): CACNA1A, GNG2, GNB1 [CORUM, Compleat; PMID 9238069]
- GNG2, GNB1, GNAI1, MRGPRX2 [PDB; PDB:7vdh, PDB:7s8o, PDB:7vv5, PDB:7vuy, PDB:7vuz, PDB:7vv3]
- GNG2, GNB1, GNAI1, TAS2R14 [PDB; PDB:8xqt, PDB:8xqo, PDB:8vy7, PDB:8xqn, PDB:8xqs, PDB:9ij9]
- GPR56-CD81-Galpha(q/11)-Gbeta complex: GNA11, GNAQ, CD81, GNB1, ADGRG1 [CORUM; PMID 15004227]
- APLNR x2, GNG2, GNB1, GNAI1 [PDB; PDB:7w0l, PDB:9jh3, PDB:8xzi, PDB:8z7j, PDB:7w0m, PDB:8xzf]
- G protein complex (Hdac5, Gnb1, Gng2): GNG2, GNB1, GNB2, GNB4, HDAC5 [Compleat; PMID 16221676]
- Heterotrimeric G protein complex (GNG2, GNB1, GNAS): GNAS, GNG2, GNB1 [Compleat; PMID 15782186]
- G protein complex (Gngt2, Kcnj3, Gnb1): GNGT2, KCNJ3, GNB1, GNB2, GNB4 [Compleat; PMID 12743112]
- G protein complex (Gngt2, Kcnj6, Gnb1): GNGT2, KCNJ6, GNB1, GNB2, GNB4 [Compleat; PMID 12743112]
- GPR4, GNG2, GNB1, GNAS [PDB; PDB:9jfw, PDB:8zce, PDB:8zcf, PDB:9jfv, PDB:9jfz, PDB:9lgm, PDB:9jfx]
- G protein complex (Btk, Gng2, Gnb1): TEC, TXK, GNG2, GNB1, GNB2, BTK, GNB4 [Compleat; PMID 7972043]
- CNR2, GNG2, GNB1, GNAI1 [PDB; PDB:8x3l, PDB:6kpf, PDB:8guq, PDB:8gut, PDB:8gur, PDB:6pt0, PDB:8gus]
- CHRM4, GNG2, GNB1, GNAI1 [PDB; PDB:7trq, PDB:7v69, PDB:7trp, PDB:7v68, PDB:7v6a, PDB:7trk, PDB:7trs]
- GNG2, GNB1, GNAS, GPR119 [PDB; PDB:7xz5, PDB:7xz6, PDB:8vhf, PDB:8zrk, PDB:8zr5, PDB:7wcm, PDB:7wcn]
- FFAR2, GNG2, GNB1, GNAI1 [PDB; PDB:8j23, PDB:9k1d, PDB:8j22, PDB:9cm7, PDB:9ns9, PDB:8j24, PDB:8y6w]
- ADRA2A, GNAO1, GNG2, GNB1 [PDB; PDB:7ej8, PDB:7ej0, PDB:9plo, PDB:7w7e, PDB:7w6p, PDB:7eja, PDB:7ejk]
- GPR4, GNG2, GNB1 [PDB; PDB:8z3y, PDB:8z65, PDB:9iv6, PDB:9jco, PDB:8z3q, PDB:9jcq, PDB:9jcp, PDB:8z3m]
- HTR2A, GNG2, GNB1 [PDB; PDB:9as8, PDB:9ary, PDB:9asa, PDB:9as0, PDB:8v6u, PDB:7ran, PDB:9as6, PDB:6wha]
- IAPP, CALCR, GNG2, GNB1, GNAS [PDB; PDB:9blb, PDB:9bub, PDB:9buc, PDB:9bud, PDB:9blc, PDB:8f0j, PDB:9bue]
- G protein complex (Hdac4, Gnb1, Gng2): HDAC4, GNG2, GNB1, GNB2, HDAC7, GNB4, HDAC9 [Compleat; PMID 16221676]
- DRD1, GNG2, GNB1, GNAS [PDB; PDB:7f1z, PDB:7f24, PDB:7f23, PDB:7jv5, PDB:7crh, PDB:7x2d, PDB:7ckz, PDB:7ckw]
- GLP1R, GNG2, GNB1, GNAS [PDB; PDB:8yw3, PDB:9ebq, PDB:9ebn, PDB:6b3j, PDB:6orv, PDB:7e14, PDB:7rgp, PDB:6x19]
- CNR1, GNG2, GNB1, GNAI1 [PDB; PDB:8ghv, PDB:6kpg, PDB:9b54, PDB:9erx, PDB:9ego, PDB:6n4b, PDB:8ikh, PDB:9b65]
- ADRB2, GNG2, GNB1, GNAS [PDB; PDB:8unp, PDB:8gg1, PDB:8uo3, PDB:8gg4, PDB:8ge2, PDB:8gdz, PDB:8geb, PDB:8unz]
- GNG2, GNB1, GNAI1, HRH4 [PDB; PDB:8yna, PDB:8jxw, PDB:8hoc, PDB:8jxv, PDB:8jxx, PDB:8yn9, PDB:8hn8, PDB:8jxt]
- GNG2, GNB1, GNAS, TAAR1 [PDB; PDB:8wc8, PDB:8w89, PDB:8jlo, PDB:8zsp, PDB:8zsj, PDB:8jlr, PDB:8jlp, PDB:9jkq]
- HTR1A, GNG2, GNB1, GNAI1 [PDB; PDB:8pjk, PDB:8pkm, PDB:8fyl, PDB:8w8b, PDB:8jsp, PDB:8jt6, PDB:8fye, PDB:7e2z]
- S1PR1, GNG2, GNB1, GNAI1 [PDB; PDB:7evz, PDB:7eo2, PDB:7vih, PDB:7vif, PDB:7vig, PDB:7wf7, PDB:7ew0, PDB:7eo4]
- GNG2, GNB1, GNAI1, HCAR2 [PDB; PDB:9izc, PDB:8j6j, PDB:8jim, PDB:8j6i, PDB:8jii, PDB:8jil, PDB:8utd, PDB:8j6l]
- GPR56-CD81-Galphaq/11-Gbeta complex: GNB3, GNA11, GNAQ, CD81, GNB1, GNB2, GNB4, ADGRG1 [Compleat; PMID 15004227]
- GPR88-Gi1 signaling complex: GNB1, GNAI1, GNGT1, GPR88 [ComplexPortal; PMID 35501348, 14755292; PDB:7WZ4, PDB:7EJX]
- HT_SC_Cluster155: GNAT3, GNB5, WDR47, GNAI2, GNAI3, GNAO1, GNAT1, GNB3, GNAZ, GNAT2, GNB1, GNB2, GNAI1, ZDHHC13, ZDHHC17, ZDHHC12, GNB4 [Compleat]
- heterotrimeric G-protein complex: GNAT3, GNB5, WDR47, GNAI2, GNAI3, GNAO1, GNAT1, GNB3, GNAZ, GNAT2, GNB1, GNB2, GNAI1, GNB4 [Compleat; PMID 8417317]
- Cdc24p/Far1p/Gbetagamma protein complex: PLEKHG3, GNB5, ARHGEF9, WDR47, GNB3, GNB1, GNB2, FGD1, PREX1, PLEKHG2, GNB4, PLEKHG1 [Compleat; PMID 10087263]
- GNAS-GNB1-GNG2 complex: GNG2 x4, GNB1 x4, GNAS x4 [CORUM, PDB; PMID 15782186, 25733868; PDB:8tb0, PDB:8uxv, PDB:8uy0, PDB:6eg8, PDB:8uyq, PDB:8hti, PDB:8uxy, PDB:7tmw]
- heterotrimeric G-protein complex: GNAT3, GNGT2, GNB5, GNG7, RGS9, RGS11, GNAS, GNA14, GNAI2, GNAI3, GNAO1, GNAT1, GNAZ, GNAT2, GNA11, GNA15, GNAL, ARRB1, RGS6, RGS19, RGS7, GNAQ, GNG4, GNG10, GNG2, GNG11, GNB1, GNAI1, GNGT1, GNG3, GNG5, GNA12, GNA13, GNG13, GNG12, GNG8 [Compleat; PMID 8524874, 1936270, 10823817, 10570481, 10571060, 1543505, 9159128, 9790912, 9286705]